Pathway figure: The influence of risk factors on the formation of peak bone mass
Paper: Peak Bone Mass Formation: Modern View of the Problem. Karina Akhiiarova, et al. Biomedicines. 2023 Nov;11(11). PMC10669090, F2
Automatic matches of the figure's words to Homo sapiens gene names (unchecked): SM2, RUNX2, SOST, CP, IGF1

Caption: Mechanisms of the influence of risk factors on the formation of peak bone mass. The figure shows a simplified version the molecular mechanisms of modeling and remodeling of bone tissue and possible factors of an endogenous and exogenous nature that can influence certain links of pathogenesis. MCSF—macrophage colony-stimulating factor; TNFRSF11 (RANKL)—tumor necrosis factor superfamily member 11 (tumor necrosis factor ligand superfamily member 1); PGE2—prostaglandin E2; SCFAs—short-chain fatty acids; OPG—osteoprotegerin; SOST—sclerostin gene; DDK1- Dickkopf WNT signaling pathway inhibitor 1; OSX1—osteoblast-specific transcription factor Osterix; RUNX2—runt-related transcription factor 2; + denotes positive influence; − negative influence
